EPN2: innate immunity interactions
Curated in InnateDB. Organism: Homo sapiens.

- EPN2 physically interacts with UBC (physical interaction). protein array, PMID 19285159; pull down, PMID 19285159